MNXR169718: (R)-2-hydroxyglutarate:pyruvate oxidoreductase [(R)-lactate-forming]

Reaction: (R)-2-hydroxyglutarate + pyruvate = 2-oxoglutarate + (R)-lactate
Mass and charge balanced.
Compounds:
- (R)-2-hydroxyglutarate (MNXM1094088; chebi:15801), C5H6O5, charge -2, SMILES O=C([O-])CC[C@@H](O)C(=O)[O-]
- pyruvate (MNXM23; chebi:15361), C3H3O3, charge -1, SMILES CC(=O)C(=O)[O-]
- 2-oxoglutarate (MNXM1368744; chebi:16810), C5H4O5, charge -2, SMILES O=C([O-])CCC(=O)C(=O)[O-]
- (R)-lactate (MNXM1371362; chebi:16004), C3H5O3, charge -1, SMILES C[C@@H](O)C(=O)[O-]
EC numbers: 1.1.99.40 ((R)-2-hydroxyglutarate--pyruvate transhydrogenase)

The same reaction in each source database:
- KEGG R11593 ((R)-2-hydroxyglutarate:pyruvate oxidoreductase [(R)-lactate-forming]): Pyruvate + (R)-2-Hydroxyglutarate <=> (R)-Lactate + 2-Oxoglutarate
- MetaCyc RXN-18432: (R)-2-hydroxyglutarate + pyruvate <=> 2-oxoglutarate + (R)-lactate
- Rhea 51608: (R)-2-hydroxyglutarate + pyruvate = (R)-lactate + 2-oxoglutarate
- ModelSEED rxn41213: Pyruvate + (R)-2-Hydroxyglutarate = 2-Oxoglutarate + D-Lactate
